One subsystem of iAT_PLT_636, a genome-scale metabolic model of Homo sapiens: 38 reactions and 62 genes.

- GTP + UMP <-> GDP + UDP in the cytosol. UMP kinase (GTP), encoded by CMPK1.
- ATP + UMP <-> ADP + UDP in the cytosol. UMP kinase (EC 2.7.4.4, 2.7.4.22, 2.7.4.14), encoded by CMPK1.
- ATP + H+ + Sulfate -> Adenosine 5'-phosphosulfate + Diphosphate in the cytosol. Sulfate adenylyltransferase (EC 2.7.7.4), encoded by PAPSS2 or PAPSS1.
- Adenosine 5'-phosphosulfate + ATP -> ADP + H+ + 3'-Phosphoadenylyl sulfate in the cytosol. Adenylyl-sulfate kinase (EC 2.7.1.25), encoded by PAPSS2 or PAPSS1.
- Adenosine + Phosphate <-> Adenine + Alpha-D-Ribose 1-phosphate in the cytosol. Purine-nucleoside phosphorylase (Adenosine) (EC 2.4.2.1), encoded by PNP.
- Phosphate + Xanthosine <-> Alpha-D-Ribose 1-phosphate + Xanthine in the cytosol. Purine-nucleoside phosphorylase (Xanthosine) (EC 2.4.2.1, 2.4.2.-), encoded by PNP.
- AMP + H2O -> Adenosine + Phosphate in the extracellular space. 5'-nucleotidase (AMP), extracellular (EC 3.1.3.5), encoded by NT5E.
- Adenosine + H2O + H+ -> Inosine + Ammonium in the extracellular space. Adenosine deaminase, extracellular (EC 3.5.4.4), encoded by ADA.
- ATP + UDP <-> ADP + UTP in the cytosol. Nucleoside-diphosphate kinase (ATP:UDP) (EC 2.7.4.6), encoded by (NME2 and NME1) or NME3 or NME6 or NME7.
- UMP + UTP <-> 2 UDP in the cytosol. UMP kinase (UTP), encoded by CMPK1.
- CMP + UTP <-> CDP + UDP in the cytosol. Cytidylate kinase (CMP,UTP), encoded by CMPK1.
- CTP + UMP <-> CDP + UDP in the cytosol. UMP kinase (CTP), encoded by CMPK1.
- ATP + CDP <-> ADP + CTP in the cytosol. Nucleoside-diphosphate kinase (ATP:CDP) (EC 2.7.4.6), encoded by (NME2 and NME1) or NME3 or NME6 or NME7.
- CMP + CTP <-> 2 CDP in the cytosol. Adenylate kinase, encoded by CMPK1.
- ATP + CMP <-> ADP + CDP in the cytosol. Cytidylate kinase (CMP) (EC 2.7.4.25, 2.7.4.14), encoded by CMPK1.
- ATP + GDP <-> ADP + GTP in the mitochondria. Nucleoside-diphosphate kinase (ATP:GDP), mitochondrial (EC 2.7.4.6), encoded by NME4.
- ATP + GDP <-> ADP + GTP in the cytosol. Nucleoside-diphosphate kinase (ATP:GDP) (EC 2.7.4.6), encoded by (NME2 and NME1) or NME3 or NME6 or NME7.
- GDP + H2O -> GMP + H+ + Phosphate in the extracellular space. Nucleoside-diphosphatase (GDP), extracellular (EC 3.6.1.6, 3.6.1.5, 3.6.1.42), encoded by CANT1.
- GMP + H2O -> Guanosine + Phosphate in the extracellular space. 5'-nucleotidase (GMP), extracellular (EC 3.1.3.5), encoded by NT5E.
- Deoxyadenosine + H2O + H+ -> Deoxyinosine + Ammonium in the cytosol. Deoxyadenosine deaminase (EC 3.5.4.4), encoded by ADA.
- AMP + H2O + H+ -> IMP + Ammonium in the cytosol. Adenosine monophosphate deaminase (EC 3.5.4.17, 3.5.4.6), encoded by AMPD2.
- L-Aspartate + GTP + IMP -> N6-(1,2-Dicarboxyethyl)-AMP + GDP + 2 H+ + Phosphate in the cytosol. Adenylosuccinate synthase (EC 6.3.4.4), encoded by ADSS1.
- N6-(1,2-Dicarboxyethyl)-AMP -> AMP + Fumarate in the cytosol. Adenylsuccinate lyase (EC 4.3.2.2), encoded by ADSL.
- H2O + IMP + NAD+ -> H+ + NADH + Xanthosine 5'-phosphate in the cytosol. IMP dehydrogenase (EC 1.1.1.205), encoded by IMPDH1 or IMPDH2.
- H2O + Xanthosine 5'-phosphate -> Phosphate + Xanthosine in the cytosol. 5'-nucleotidase (XMP) (EC 3.1.3.5), encoded by NT5C2.
- H2O + Adenosine 3',5'-bisphosphate -> AMP + Phosphate in the cytosol. 3',5'-bisphosphate nucleotidase (EC 3.1.3.7, 3.1.3.97), encoded by BPNT1.
- ADPribose + H2O -> AMP + 2 H+ + Alpha-D-Ribose 5-phosphate in the cytosol. ADPribose diphosphatase (EC 3.6.1.13), encoded by NUDT5.
- Adenosine + ATP -> ADP + AMP + H+ in the cytosol. Adenosine kinase (EC 2.7.1.74, 2.7.1.20), encoded by ADK.
- ATP -> CAMP + Diphosphate in the cytosol. Adenylate cyclase (EC 4.6.1.1), encoded by ADCY6 or ADCY3 or ADCY5.
- CAMP + H2O -> AMP + H+ in the cytosol. 3',5'-cyclic-nucleotide phosphodiesterase (EC 3.1.4.53, 3.1.4.17), encoded by PDE4D or PDE3A.
- AMP + GTP <-> ADP + GDP in the mitochondria. Adentylate kinase  GTP (EC 2.7.4.10, 2.7.4.4), encoded by AK3.
- AMP + ATP <-> 2 ADP in the mitochondria. Adenylate kinase  mitochondrial (EC 2.7.4.3), encoded by AK2.
- AMP + ATP <-> 2 ADP in the cytosol. Adenylate kinase (EC 2.7.4.3), encoded by AK1.
- ADP + H2O -> AMP + H+ + Phosphate in the extracellular space. ATP diphosphohydrolase (EC 3.6.1.5, 3.1.3.2, 3.6.1.9, 3.6.1.53, 3.6.1.15), encoded by ENTPD1 or ENTPD2 or ENTPD6 or ENTPD3 or ENTPD5.
- GTP -> 3',5'-Cyclic GMP + Diphosphate in the cytosol. Guanylate cyclase (EC 4.6.1.2, 4.6.1.1), encoded by (GUCY1A2 and GUCY1B1) or (GUCY1A1 and GUCY1B2) or (GUCY1A2 and GUCY1B2) or (GUCY1A1 and GUCY1B1) or GUCY2C or GUCY2F or NPR1 or NPR2 or GUCY2D.
- 3',5'-Cyclic GMP + H2O -> GMP + H+ in the cytosol. 3',5'-cyclic-nucleotide phosphodiesterase (EC 3.1.4.35, 3.1.4.17), encoded by (PDE6A and PDE6C and PDE6D and PDE6B and PDE6G) or (PDE6A and PDE6B and PDE6H) or PDE9A or PDE1B or PDE6G or PDE5A or PDE1A or PDE1C or PDE2A or PDE3A or PDE3B or PDE6C or PDE6D or PDE11A or PDE10A.
- ATP + GMP <-> ADP + GDP in the cytosol. Guanylate kinase (GMP:ATP) (EC 2.7.4.8), encoded by GUK1.
- GMP + 2 H+ + NADPH -> IMP + NADP+ + Ammonium in the cytosol. GMP reductase (EC 1.7.1.7), encoded by GMPR2 or GMPR.

Subsystem: Nucleotides